Complex: HDAC4-ERK1 complex
Species: Homo sapiens
Database: CORUM
Description: ERK1 activity links the Ras-MAPK signal transduction pathway to a mechanism for chromatin remodeling (i.e., histone deacetylation).
Functions: MAPK cascade; nucleus; DNA topological change; regulation of DNA-templated transcription; chromosome organization; regulation of RNA biosynthetic process
Purification: anti tag coimmunoprecipitation
Reference: PMID 11114188

Subunits (2):
- HDAC4 (histone deacetylase 4): Histone deacetylase 4
- MAPK3 (mitogen-activated protein kinase 3): Mitogen-activated protein kinase 3
